LINC01592 (Homo sapiens): relations recorded in Comparative Toxicogenomics Database

LINC01592 is affected by Aflatoxin B2 alpha [PMID 30157460]; sodium arsenite [PMID 29301061].